Relations of Homo sapiens GIMAP1-GIMAP5 in Comparative Toxicogenomics Database, through Pathway Commons

GIMAP1-GIMAP5 is affected by bisphenol A [PMID 31601247]; doxorubicin [PMID 29803840].